Meis2-Pbx1-Pdx1 complex
Mus musculus, CORUM

Meis2-Pbx1-Pdx1 complex exists in acinar cell lines but not e.g. in beta cell lines. The activity of the elastase (ELA1) transcriptional enhancer in the acinar 266-6 cell line requires the binding of the Meis2-Pbx1-Pdx1 complex to the B element. The Meis2-Pbx1-Pdx1 complex only includes isoforms Pdx1b and Mrg1a (Meis2a). The presence of specific nuclear isoforms of PBX and MEIS is precisely regulated in a cell-type-specific manner.

Synonyms: C complex
Functions: nucleus; regulation of transcription, DNA-templated
Cell line: 266-6 acinar pancreatic cells
Purification: coimmunoprecipitation
Reference: PMID 9710595

Subunits (3):
- Meis2 (Meis homeobox 2): Homeobox protein Meis2
- Pdx1 (pancreatic and duodenal homeobox 1): Pancreas/duodenum homeobox protein 1
- Pbx1 (pre B cell leukemia homeobox 1): Pre-B-cell leukemia transcription factor 1
